Trehalose in Faecalibacterium prausnitzii
Subsystem of OptFlux repository model iFap484, a genome-scale metabolic model of Faecalibacterium prausnitzii. It holds 1 reaction and 1 gene.

reaction | equation | compartment | EC | gene rule | PMID
trehalose transport via PEP:Pyr PTS (periplasm) | Phosphoenolpyruvate_C3H5O6P [cytosol] + Trehalose_C12H22O11 [extraorganism] => Pyruvate_C3H4O3 [cytosol] + alpha,alpha'-Trehalose 6-phosphate_C12H23O14P [cytosol] | several | 2.7.1.69 | FAEPRAA2165_00657 | -